DNAL4 (dynein, axonemal, light chain 4)
Signalling relations curated in SPIKE. Organism: Homo sapiens.

- Interacts with: FHL5 (IP) [PMID 16713569]; DYNLL2 (IP) [PMID 16189514]